Thiamine diphosphate biosynthesis in Salmonella paratyphi A (strain ATCC 9150 / SARB42)

Class: Cofactor biosynthesis

Member: Phosphomethylpyrimidine synthase, gene thiC (SPA4001), UniProt Q5PKA6, EC 4.1.99.17
  5-amino-1-(5-phospho-beta-D-ribosyl)imidazole + S-adenosyl-L-methionine = 4-amino-2-methyl-5-(phosphooxymethyl)pyrimidine + CO + 5'-deoxyadenosine + formate + L-methionine + 3 H(+) [RHEA:24840]
  Cofactors: [4Fe-4S] cluster
  Function: Catalyzes the synthesis of the hydroxymethylpyrimidine phosphate (HMP-P) moiety of thiamine from aminoimidazole ribotide (AIR) in a radical S-adenosyl-L-methionine (SAM)-dependent reaction.
  Evidence for the pathway: by sequence model
Member: Thiazole synthase, gene thiG (SPA3997), UniProt Q5PK87, EC 2.8.1.10
  [ThiS sulfur-carrier protein]-C-terminal-Gly-aminoethanethioate + 2-iminoacetate + 1-deoxy-D-xylulose 5-phosphate = [ThiS sulfur-carrier protein]-C-terminal Gly-Gly + 2-[(2R,5Z)-2-carboxy-4-methylthiazol-5(2H)-ylidene]ethyl phosphate + 2 H2O + H(+) [RHEA:26297]
  Location: Cytoplasm
  Evidence for the pathway: by sequence model
Member: tRNA sulfurtransferase, gene thiI (SPA2298), UniProt Q5PFQ4, EC 2.8.1.4
  [ThiI sulfur-carrier protein]-S-sulfanyl-L-cysteine + a uridine in tRNA + 2 reduced [2Fe-2S]-[ferredoxin] + ATP + H(+) = [ThiI sulfur-carrier protein]-L-cysteine + a 4-thiouridine in tRNA + 2 oxidized [2Fe-2S]-[ferredoxin] + AMP + diphosphate [RHEA:24176]
  [ThiS sulfur-carrier protein]-C-terminal Gly-Gly-AMP + S-sulfanyl-L-cysteinyl-[cysteine desulfurase] + AH2 = [ThiS sulfur-carrier protein]-C-terminal-Gly-aminoethanethioate + L-cysteinyl-[cysteine desulfurase] + A + AMP + 2 H(+) [RHEA:43340]
  Location: Cytoplasm
  Function: Catalyzes the ATP-dependent transfer of a sulfur to tRNA to produce 4-thiouridine in position 8 of tRNAs, which functions as a near-UV photosensor. Also catalyzes the transfer of sulfur to the sulfur carrier protein ThiS, forming ThiS-thiocarboxylate. This is a step in the synthesis of thiazole, in the thiamine biosynthesis pathway. The sulfur is donated as persulfide by IscS.
  Evidence for the pathway: by sequence model

Sub-pathway: 4-methyl-5-(2-phosphoethyl)-thiazole from 5-(2-hydroxyethyl)-4-methylthiazole
Step 1 of 1: Hydroxyethylthiazole kinase, gene thiM (SPA0705), UniProt Q5PMV9, EC 2.7.1.50
  5-(2-hydroxyethyl)-4-methylthiazole + ATP = 4-methyl-5-(2-phosphooxyethyl)-thiazole + ADP + H(+) [RHEA:24212]
  Cofactors: Mg(2+)
  Function: Catalyzes the phosphorylation of the hydroxyl group of 4-methyl-5-beta-hydroxyethylthiazole (THZ).
  Evidence for the pathway: by sequence model

Sub-pathway: thiamine phosphate from 4-amino-2-methyl-5-diphosphomethylpyrimidine and 4-methyl-5-(2-phosphoethyl)-thiazole
Step 1 of 1: Thiamine-phosphate synthase, gene thiE (SPA4000), UniProt Q5PKA7, EC 2.5.1.3
  2-[(2R,5Z)-2-carboxy-4-methylthiazol-5(2H)-ylidene]ethyl phosphate + 4-amino-2-methyl-5-(diphosphooxymethyl)pyrimidine + 2 H(+) = thiamine phosphate + CO2 + diphosphate [RHEA:47844]
  2-(2-carboxy-4-methylthiazol-5-yl)ethyl phosphate + 4-amino-2-methyl-5-(diphosphooxymethyl)pyrimidine + 2 H(+) = thiamine phosphate + CO2 + diphosphate [RHEA:47848]
  4-methyl-5-(2-phosphooxyethyl)-thiazole + 4-amino-2-methyl-5-(diphosphooxymethyl)pyrimidine + H(+) = thiamine phosphate + diphosphate [RHEA:22328]
  Cofactors: Mg(2+)
  Evidence for the pathway: by sequence model

Sub-pathway: thiamine phosphate from thiamine
Step 1 of 1: Thiamine kinase, gene thiK (SPA1643), UniProt Q5PGS9, EC 2.7.1.89
  thiamine + ATP => thiamine phosphate + ADP + H(+) [RHEA:12012]
  Function: Catalyzes the ATP-dependent phosphorylation of thiamine to thiamine phosphate. Is involved in thiamine salvage.
  Evidence for the pathway: by sequence model
